# solute carrier family 26 (sodium-independent sulfate anion transporter), member 11
KEGG ortholog K14708
Symbol: SLC26A11

## Functional classification
KEGG Orthology (KO) > Brite Hierarchies > Protein families: signaling and cellular processes > Transporters
Transporters > Solute carrier family (SLC) > SLC26: Multifunctional anion exchanger

## Genes in model organisms
Homo sapiens (human): SLC26A11
Mus musculus (house mouse): Slc26a11
Drosophila melanogaster (fruit fly): CG5002, CG6125, CG6928, Esp, CG7912, CG9702, CG9717
Saccharomyces cerevisiae (budding yeast): SUL1, SUL2
Rattus norvegicus (rat): Slc26a11
Danio rerio (zebrafish): slc26a11
Schizosaccharomyces pombe (fission yeast): sul1, sul2

## Cross-references
GO: 0008271 0015301
TC: 2.A.53.1

## References
Mount DB and Romero MF. The SLC26 gene family of multifunctional anion exchangers. Pflugers Arch 447:710-21 (2004) PMID:12759755
